Compound: Cyanidin 3-O-rutinoside
KEGG compound C08620
Also called: Cyanidin 3-O-rhamnosylglucoside; Keracyanin

Properties
* Formula: C27H31O15
* Exact mass: 595.1663
* Mol weight: 595.52

Reactions
* Cyanidin 3-O-glucoside + UDP-L-rhamnose <=> Cyanidin 3-O-rutinoside + UDP (R06818, EC 2.4.1.-)
* Cyanidin 3-O-rutinoside + UDP-glucose <=> Cyanidin 3-O-rutinoside 5-O-beta-D-glucoside + UDP (R06819, EC 2.4.1.116)
* Cyanidin 3-O-rutinoside <=> Cyanidin-3-(p-coumaroyl)-rutinoside-5-glucoside (R07900)

Pathways
* Anthocyanin biosynthesis (map00942)

Classification
* Lipids > PK  Polyketides > PK12 Flavonoids > PK1201 Anthocyanidins
* Phytochemical compounds > Flavonoids > Flavonoids > Anthocyanidins and anthocyanins
* Glycosides > O-glycosides > Anthocyanin glycosides > Glycosylated cyanidin
* Dietary phytochemicals [br08012.html] > Flavonoids

Comment
* Cyanidin 3-rutinoside chloride

Cross-references
* CAS: 28338-59-2
* PubChem: 10813
* LIPIDMAPS: LMPK12010452
* NIKKAJI: J231.166F
